2,3-dibromopropyl-2,4,6-tribromophenyl ether
Danio rerio, Comparative Toxicogenomics Database, MeSH C547124

2,3-dibromopropyl-2,4,6-tribromophenyl ether analog results in decreased expression of mRNA:
- ar, cyp11a1.1, cyp17a1, cyp19a1a, cyp19a1b, hsd11b2, hsd17b3, hsd3b1, nr5a1a, nr5a1b, nr5a2, pcxb (PMID 25818047)

2,3-dibromopropyl-2,4,6-tribromophenyl ether results in decreased expression of mRNA:
- ar, cyp11a1.1, cyp17a1, cyp19a1a, cyp19a1b, hsd11b2, hsd17b3, hsd3b1, nr5a1a, nr5a1b, nr5a2, pcxb (PMID 25818047)

Interactions in context:
- 2,3-dibromopropyl-2,4,6-tribromophenyl ether analog inhibits the reaction [11-ketotestosterone binds to and results in increased activity of AR protein] (PMID 25818047)
- 2,3-dibromopropyl-2,4,6-tribromophenyl ether inhibits the reaction [11-ketotestosterone binds to and results in increased activity of AR protein] (PMID 25818047)

Effects on cell and tissue processes:
- 2,3-dibromopropyl-2,4,6-tribromophenyl ether results in decreased hatching (PMID 25818047)
